Relations of Homo sapiens FDXR in Comparative Toxicogenomics Database, through Pathway Commons
Pathway Commons computed the links between genes from records about chemicals. Many just mean that two genes share a chemical or a treatment in the cited papers.

FDXR has its expression controlled by FGF2 [PMID 37664457]; NOG [PMID 27188386]; TGFB1 [PMID 30165855]; TP53 [PMID 12370809, 15016801, 17409421, 17982676, 22100608, 22966307].
FDXR is affected by (-)-demecolcine [PMID 23649840]; (S)-colchicine [PMID 24211769]; 17beta-estradiol [PMID 30165855]; 2,3,7,8-tetrachlorodibenzodioxine; 3-methylcholanthrene [PMID 22100608]; 4,4'-sulfonyldiphenol [PMID 34186270]; 5-fluorouracil [PMID 14665630, 15205334, 16557594, 17982676, 22966307]; Arsenic [PMID 25304211]; BKM120 [PMID 36139627]; Bisphenol B [PMID 34186270]; FR900359 [PMID 37730182]; Resveratrol [PMID 25888808]; Tungsten carbide [PMID 18078969, 23052192]; adenine [PMID 24211769]; aflatoxin B1 [PMID 20106945, 21632981, 21641981, 22100608, 27153756, 31555880]; aristolochic acid A [PMID 33212167]; atrazine [PMID 22378314]; benzene-1,2,4-triol [PMID 17572062]; benzo[a]pyrene [PMID 20064835, 20106945, 21632981, 22100608, 22228805, 22316170 and 4 more]; benzo[a]pyrene diol epoxide I [PMID 20382639, 26238291]; bisphenol A [PMID 25181051, 29275510, 30816183, 30903817, 32156529, 32528016 and 6 more]; bisphenol F [PMID 34186270]; cadmium dichloride [PMID 24527689]; camptothecin [PMID 17374387]; carbamazepine [PMID 25979313].
FDXR is affected by cisplatin [PMID 19561079, 21532991, 21858171, 27392435]; cobalt atom [PMID 18078969, 23052192]; cobalt dichloride [PMID 19376846]; cyclosporin A [PMID 20106945, 21632981, 25562108, 27989131]; daunorubicin [PMID 17374387]; disodium selenite [PMID 24383545]; dorsomorphin [PMID 27188386]; doxorubicin [PMID 15205334, 29803840, 30031762]; entinostat [PMID 26272509, 27188386]; ethyl methanesulfonate [PMID 23649840]; etoposide [PMID 17374387]; formaldehyde [PMID 23649840]; hydrogen peroxide [PMID 12414654, 18951874, 34581912]; ivermectin [PMID 32959892]; lipopolysaccharide [PMID 31059760]; menadione [PMID 12414654, 20044591]; methyl methanesulfonate [PMID 22100608, 23649840]; paracetamol [PMID 22230336, 25704631]; piroxicam [PMID 21858171]; potassium dichromate [PMID 23718831]; propanal [PMID 26079696]; quercetin [PMID 21632981]; sodium arsenite [PMID 34032870]; sotorasib [PMID 36139627]; tert-butyl hydroperoxide [PMID 12414654, 27509014].
FDXR is affected by thapsigargin [PMID 22378314]; theophylline [PMID 18951874]; trametinib [PMID 36139627]; tunicamycin [PMID 22378314]; urethane [PMID 28818685]; valproic acid [PMID 29154799]; vorinostat [PMID 27188386].